Glutamate Metabolism in Escherichia coli O157:H7 str. EDL933
Subsystem of iZ_1308, a genome-scale metabolic model of Escherichia coli O157:H7 str. EDL933. It holds 5 reactions and 8 genes.

- L-Glutamine + H2O => L-Glutamate + Ammonium in the periplasm. Glutaminase (EC 6.3.5.2, 4.3.3.6, 6.3.5.5, 1.4.7.1, 6.3.5.4, 3.5.1.2, 6.3.4.2, 1.4.1.13, 3.5.1.38), encoded by ansB [Z4302]. Rhea 15892, 15889; KEGG R00256; MetaNetX MNXR100030.
- ATP + L-Glutamate + Ammonium => ADP + L-Glutamine + H+ + Phosphate in the cytosol. Glutamine synthetase (EC 6.3.1.2), encoded by glnA [Z5406] or Z2491. Rhea 16172, 16171; KEGG R00253; MetaNetX MNXR100024.
- L-Glutamine + H2O => L-Glutamate + Ammonium in the cytosol. Glutaminase (EC 6.3.5.2, 4.3.3.6, 6.3.5.5, 1.4.7.1, 6.3.5.4, 3.5.1.2, 6.3.4.2, 1.4.1.13, 3.5.1.38), encoded by pabB [Z2855] or ybaS [Z0606] or yneH [Z2179]. Rhea 15892, 15889; KEGG R00256; MetaNetX MNXR100030.
- L-Glutamate + H+ => 4-Aminobutanoate + CO2 in the cytosol. Glutamate Decarboxylase (EC 4.1.1.15), encoded by gadB [Z2215]. Rhea 17787, 17785; KEGG R00261; MetaNetX MNXR95942.
- L-Glutamate + H2O + NADP+ <=> 2-Oxoglutarate + H+ + NADPH + Ammonium in the cytosol. Glutamate dehydrogenase (NADP) (EC 1.4.1.13, 1.4.1.3, 1.4.1.4), encoded by gdhA [Z2793]. Rhea 11613, 11614; KEGG R00248; MetaNetX MNXR100086.

Genes: glnA, Z2491, gadB, gdhA, pabB, ybaS, yneH, ansB